Reaction: hhIYD-FMN + 4-Amino-2-iodophenol <-> Enzyme-ligand complex (SABIO-RK)

Haliscomenobacter hydrossis: iodotyrosine deiodinase (EC 1.21.1.1), IYD (F4KU78). Source: Active Site Binding Is Not Sufficient for Reductive Deiodination by Iodotyrosine Deiodinase (PMID 28157283).
  - 4-Amino-2-iodophenol + hhIYD-FMN => Enzyme-ligand complex